MNXR110663: R06938

Reaction: (1R,2S)-7-methyl-1,2-dihydronaphthalene-1,2-diol = 4-methylsalicylic acid
Not balanced or not checked.
Compounds:
- (1R,2S)-7-methyl-1,2-dihydronaphthalene-1,2-diol (MNXM7179; chebi:192696), C11H12O2, charge 0, SMILES CC1=CC2=C(C=C1)C=C[C@H](O)[C@@H]2O
- 4-methylsalicylic acid (MNXM734540; chebi:20450), C8H8O3, charge 0, SMILES CC1=CC(O)=C(C(=O)O)C=C1

The same reaction in each source database:
- KEGG R06938: cis-1,2-Dihydroxy-1,2-dihydro-7-methylnaphthalene <=> 4-Methylsalicylate
- ModelSEED rxn04747 (R06938): cis-1,2-Dihydroxy-1,2-dihydro-7-methylnaphthalene = m-Cresotic acid
- ModelSEED rxn31516 (R_R06938_p): cis-1,2-Dihydroxy-1,2-dihydro-7-methylnaphthalene = m-Cresotic acid
